Relations of Homo sapiens ABAT in PANTHER, through Pathway Commons
These relations were computed from reaction records, so a cited paper may support only one of the underlying steps.

ABAT catalyses a step that precedes the step catalysed by ALDH6A1 [PMID 1527093, 6418146, 10947204, 11238307, 15304357].